Glutathione metabolism in an organism that the file does not name
Subsystem of Published model iCR744, a genome-scale metabolic model of an organism that the file does not name. It holds 2 reactions and 2 genes.
The model file names no subsystems; reactions are grouped by the subsystem or pathway that their identifiers have in BiGG, VMH, KEGG or MetaCyc, so a group may be only a fragment of its pathway.

reaction | equation | compartment | EC | gene rule | PMID
GTHRD: glutathione-disulfide reductase | 2 gthrd + nadp <-> gthox + h + nadph | cytoplasm | - | Rfer_2849 | -
GTHP: glutathione peridoxase | 2 gthrd + h2o2 <-> gthox + 2 h2o | cytoplasm | - | Rfer_0484 | -